# Lymphocryptovirus trans-activator protein BZLF1
KEGG ortholog K19462
Symbol: BZLF1

## Pathways
Epstein-Barr virus infection (map05169)

## Networks
Epstein-Barr virus (EBV) (nt06165)
EBV BZLF1 to p53-mediated transcription (N00481)

## Functional classification
KEGG Orthology (KO) > Brite Hierarchies > Viral protein families > Viral proteins
Viral proteins > dsDNA viruses > Epstein-Barr virus (Human herpesvirus 4)

## References
Packham G et al. Structure and function of the Epstein-Barr virus BZLF1 protein. J Virol 64:2110-6 (1990) PMID:2157874
